Pathway figure: AGK-mediated cellular proliferation and radio/chemoresistance mechanisms
Paper: Acylglycerol kinase contributes to cell proliferation by activating NF-κB signaling pathway in pancreatic cancer. Kunkun Han, et al. Oncol Rep. 2026 Aug;56(2). PMC13261334, F6
Automatic matches of the figure's words to Homo sapiens gene names (unchecked): AGK, CCNB1, CCND1, MYC

Caption: Schematic illustration of AGK-mediated cellular proliferation and radio/chemoresistance mechanisms. AGK upregulation promotes p65 phosphorylation at Ser536 and nuclear translocation, thereby activating NF-κB pathway. Subsequently, NF-κB pathway activation induces the expression of MYC, CCNB1 and CCND1, which promotes tumor proliferation and confers resistance of chemotherapy and radiotherapy by enhancing cell cycle progression and survival mechanisms. AGK, acylglycerol kinase;
